A drug

[Properties]
Formula: C19H42N. C7H7O3S
Exact mass: 455.3433
Mol weight: 455.74

[Efficacy]
Antiseptic, Disinfectant

This drug is Cetrimonium tosilate.
KEGG drug D07673
Also called: Sterilene (TN)

[Classification]
Anatomical Therapeutic Chemical (ATC) classification > D DERMATOLOGICALS > D08 ANTISEPTICS AND DISINFECTANTS > D08A ANTISEPTICS AND DISINFECTANTS > D08AJ Quaternary ammonium compounds > D08AJ02 Cetrimonium
Anatomical Therapeutic Chemical (ATC) classification > R RESPIRATORY SYSTEM > R02 THROAT PREPARATIONS > R02A THROAT PREPARATIONS > R02AA Antiseptics > R02AA17 Cetrimonium

[Comment]
Quaternary ammonium compound
ATC code: D08AJ02 R02AA17
Chemical structure group: DG00427

[Cross-references]
CAS: 138-32-9
PubChem: 51091975
LigandBox: D07673
NIKKAJI: J422.613E J676.924A
